# SoxR regulon

Organism: Shewanella piezotolerans WP3
Source: RegPrecise 3
Regulator type: Transcription factor
Regulation mode: repressor
Size: 3 genes in 2 operons
Method: comparative genomics reconstruction; positions are relative to the first gene's start codon

Regulated operons:
Operon soxR
  Site: ATCTCAAGTTAACTTTAGAT at -49 (score 6)
  soxR (swp_2307): Redox-sensitive transcriptional activator, MerR family
Operon acrA-acrB
  Site: ACCTCAAGTTAACTTGATGT at -69 (score 6.7)
  acrA (swp_2308): Probable RND efflux membrane fusion protein
  acrB (swp_2309): RND multidrug efflux transporter

Biological process: Superoxide stress response
Effector: Paraquat
Regulator family: MerR
Regulog: SoxR - Shewanellaceae
